Organism: Saccharomyces cerevisiae S288C
Source: YeastPathways SGD 22.5

Reactions in order:
1. L-carnitine + acetyl-CoA <=> O-acetyl-L-carnitine + coenzyme A (EC 2.3.1.7; location: mitochondrial lumen)
   enzyme: carnitine O-acetyltransferase, encoded by YAT1 (YAR035W); evidence: PMID 18427809, 11329169, 8262985
   enzyme: mitochondrial carnitine acetyltransferase, encoded by CAT2 (YML042W)
   enzyme: peroxisomal carnitine O-acetyltransferase, encoded by CAT2 (YML042W)
   enzyme: carnitine acetyltransferase, encoded by YAT2 (YER024W); evidence: PMID 18427809, 11329169
2. reaction without a stored equation

Genes (3): YAT1, CAT2, YAT2

This is the pathway carnitine shuttle

Identifier: PWY3O-4
Pathway class: Pathways
References: PMID 20889721, 18427809, 11329169

Summary:
In eukaryotes, metabolism is compartmented and does not occur homogenously throughout the cell. As a consequence, membrane-impermeable metabolites produced in one cellular compartment often cannot support biochemical pathways in another compartment unless they are transferred to the site of action. Several mechanisms exist in eukaryotes for the translocation of acetyl-coenzyme A (acetyl-CoA) between cellular compartments. The carnitine shuttle, which uses carnitine to carry activated acetyl from coenzyme A across intracellular membranes, is one such example. In S. cerevisiae, acetyl-CoA can be generated in the peroxisome via fatty acid -oxidation and in the cytoplasm via degradation of non-fermentable carbon sources. The carnitine shuttle plays an important role in transporting the activated acetyl generated from these processes into mitochondria for further metabolism in the TCA cycle.

The carnitine shuttle begins with the transfer of an acetyl group from acetyl-CoA to carnitine via carnitine acetyltransferase (CAT), forming acetyl-carnitine. There are several CATs in S. cerevisiae: Cat2p, localized in peroxisomes and mitochondria; Yat1p, localized on the outer mitochondrial membrane; and Yat2p, localized in the cytosol. After its formation, acetyl-carnitine is transported into the mitochondrion via carnitine acylcarnitine translocase (Crc1p). Mitochondrial CAT (Cat2p) then catalyzes the reverse transfer of the acetyl group from acetyl-carnitine to coenzyme A, regenerating acetyl-CoA and carnitine inside the mitochondrion.

References: [PMID 20889721][PMID 18427809][PMID 11329169]
